o-Nitrobenzoate
KEGG compound C16234
Also called: 2-Nitrobenzoic acid

[Properties]
- Formula: C7H5NO4
- Exact mass: 167.0219
- Mol weight: 167.12

[Reactions]
- o-Nitrobenzoate + 2 NADPH + 2 H+ <=> o-Hydroxylaminobenzoate + 2 NADP+ + H2O (R07727, EC 1.7.1.-)

[Pathways]
- Aminobenzoate degradation (map00627)
- Microbial metabolism in diverse environments (map01120)

[Cross-references]
- CAS: 552-16-9
- PubChem: 47205542
- ChEBI: 25620
- J-GLOBAL: J1.613F
